Nicotinate and nicotinamide metabolism in Rickettsia helvetica
Subsystem of Lesiczka2024 - Genome-scale metabolic model of Rickettsia helvetica (BioModels MODEL2404170002), a genome-scale metabolic model of Rickettsia helvetica. It holds 3 reactions and 4 genes.
The model assigns no subsystems; reactions are grouped by the KEGG pathway of their KEGG reaction, so a group may be only a fragment of its pathway.

reaction | equation | compartment | EC | gene rule | PMID
NAD diphosphatase | H2O + NAD+ → AMP + 2 H+ + NMN | cytosol | 3.6.1.22, 3.6.1.9 | Ir9_Rh_00223 | -
NAD kinase | ATP + NAD+ → ADP + H+ + NADP+ | cytosol | 2.7.1.23 | Ir9_Rh_01238 | -
NAD transhydrogenase | NAD+ + NADPH → NADH + NADP+ | cytosol | 1.6.1.1, 1.6.1.2, 1.6.1.3 | Ir9_Rh_00476 or (Ir9_Rh_00476 and Ir9_Rh_00654) | -

Genes: Ir9_Rh_00223, Ir9_Rh_01238, Ir9_Rh_00476, Ir9_Rh_00654